ZNT1-ZNT3 proton-coupled zinc antiporter complex
Organism: Homo sapiens
Complex Portal accession: CPX-8427
Also called: SLC30A1-SLC30A3 zinc transporter complex
Assembly: Heterodimer

Proton-coupled zinc ion antiporter present in synaptic-like microvesicles, regulating vesicular zinc concentrations in presynaptic cells. May play a role in maintaining cellular zinc ion homeostasis in the brain.

Properties: Forms a dimeric structure with four Zn2+ binding sites within each subunit. The transmembrane domain of each subunit undergoes a large structural rearrangement during the transport cycle. When in the inward-facing state, the higher cytosolic pH environment allows for high-affinity Zn2+ binding at the primary Zn2+ binding site. On moving to the outward-facing state, the primary Zn2+ binding site becomes exposed to the low pH environment of the insulin secretory granule and the subsequent protonation of site, most probably on two histidine residues, effectively reduce the Zn2+ affinity and promotes its release.

Gene Ontology: transmembrane transporter complex (GO:1902495); antiporter activity (GO:0015297); zinc ion transmembrane transporter activity (GO:0005385); zinc ion binding (GO:0008270); cytoplasmic vesicle membrane (GO:0030659)

Components:
1. SLC30A3 (Probable proton-coupled zinc antiporter SLC30A3, UniProt Q99726), 2 copies
2. SLC30A1 (Proton-coupled zinc antiporter SLC30A1, UniProt Q9Y6M5), 1 copy

Ligands: Zinc2+ (CHEBI:29105)
Rhea reactions: RHEA:72627
Evidence: physical interaction evidence used in manual assertion (ECO:0000353); intact:EBI-16359965
References: PMID 19521526, PMID 33485965, PMID 21548772